A KEGG ortholog group

## Functional classification
  KEGG Orthology (KO) > Brite Hierarchies > Protein families: genetic information processing > Chaperones and folding catalysts
  Chaperones and folding catalysts > Heat shock proteins > HSP100

The ortholog described above: ATP-dependent Clp protease ATP-binding subunit ClpC
KEGG ortholog K03696
Symbol: clpC

## Genes in model organisms
  Arabidopsis thaliana (thale cress): AT3G45450, HSP93-III, CLPC1
  Bacillus subtilis subsp. subtilis 168: clpC
  Oryza sativa japonica (Japanese rice): 107277922, CLPD1, CLPC1, CLPC3, CLPC2
  Mycobacterium tuberculosis H37Rv: clpC1
  Pseudomonas aeruginosa PAO1: PA0459
  Synechocystis sp. PCC 6803: clpC

## Cross-references
  COG: COG0542

## References
  Frees D et al. Clp ATPases are required for stress tolerance, intracellular replication and biofilm formation in Staphylococcus aureus. Mol Microbiol 54:1445-62 (2004) doi:10.1111/j.1365-2958.2004.04368.x
